Organism: Fusarium incarnatum KCTC 16676
Core enzymes: NRPS

Genes, in cluster order
- aps2 (ACZ66248.1; 381 aa, +): transcription factor APS2
- aps3 (ACZ66249.1; 305 aa, -): pyrroline reductase APS3
- aps4 (ACZ66250.1; 367 aa, -): aminotransferase APS4
- aps5 (ACZ66251.1; 1618 aa, +): fatty acid synthase subunit alpha APS5
- aps6 (ACZ66252.1; 390 aa, +): methyltransferase APS6
- aps7 (ACZ66253.1; 531 aa, -): cytochrome P450 monooxygenase APS7
- aps8 (ACZ66254.1; 494 aa, +): cytochrome P450 monooxygenase APS8
- aps9 (ACZ66255.1; 574 aa, +): FAD-linked oxidoreductase APS9
- aps10 (ACZ66256.1; 250 aa, -): short-chain dehydrogenase/reductase APS10
- aps11 (ACZ66257.1; 569 aa, -): major facilitator superfamily transporter APS11
- aps1 (ACZ66258.1; 5143 aa, +): nonribosomal peptide synthetase APS1

References: PMID 20233305, doi:10.1111/j.1365-2958.2010.07109.x

The cluster makes apicidin (FunBGCs FBGC00067).